# hsa-miR-6727-5p

Organism: Homo sapiens
Source: miRTarBase
Content: experimentally tested microRNA to target interactions; genes are those of the organism named

Weak evidence from HITS-CLIP, PMID 23313552 (2):
EDEM3, IGF1R

Weak evidence from HITS-CLIP, PMID 23824327 (5):
- LEPROTL1 (leptin receptor overlapping transcript like 1)
- NKX2-3 (NK2 homeobox 3)
- PHLDA3 (pleckstrin homology like domain family A member 3)
- PIP4P2 (phosphatidylinositol-4,5-bisphosphate 4-phosphatase 2)
- PRX (periaxin)

Weak evidence from PAR-CLIP, PMID 20371350 (1):
- ZNF584 (zinc finger protein 584)

Weak evidence from PAR-CLIP, PMID 21572407 (2):
FAM222B, PIP5K1C

Weak evidence from PAR-CLIP, PMID 22100165 (1):
RGS6

Weak evidence from PAR-CLIP, PMID 23592263 (4):
- BRSK2 (BR serine/threonine kinase 2)
- GLI4 (GLI family zinc finger 4)
- SYNGR1 (synaptogyrin 1)
- TOR4A (torsin family 4 member A)

Weak evidence from PAR-CLIP, PMID 26701625 (3):
AMH CAPNS1 SEC16A

Weak evidence from PAR-CLIP, PMID 27292025 (1):
ZRANB2
